large subunit GTPase 1
KEGG ortholog K14539
Symbol: LSG1
EC: 3.6.1.-

## Pathways
- Ribosome biogenesis in eukaryotes (map03008)

## Functional classification
- KEGG Orthology (KO) > Brite Hierarchies > Protein families: genetic information processing > Ribosome biogenesis
- Ribosome biogenesis > Eukaryotic type > Pre-60S particles > GTPases

## Genes in model organisms
- Homo sapiens (human): LSG1
- Mus musculus (house mouse): Lsg1
- Drosophila melanogaster (fruit fly): Ns3
- Caenorhabditis elegans (nematode): C53H9.2
- Saccharomyces cerevisiae (budding yeast): LSG1
- Arabidopsis thaliana (thale cress): AT1G08410, AT2G27200
- Rattus norvegicus (rat): Lsg1
- Danio rerio (zebrafish): lsg1
- Schizosaccharomyces pombe (fission yeast): SPOM_SPAC3F10.16C
- Oryza sativa japonica (Japanese rice): 4333574, 4352809

## Cross-references
- COG: COG1161

## References
- Hedges J et al. Release of the export adapter, Nmd3p, from the 60S ribosomal subunit requires Rpl10p and the cytoplasmic GTPase Lsg1p. EMBO J 24:567-79 (2005) doi:10.1038/sj.emboj.7600547
